Transcriptome Analysis of Peripheral Blood Mononuclear Cells in Pulmonary Sarcoidosis
Transcriptome Analysis of Peripheral Blood Mononuclear Cells in Pulmonary Sarcoidosis. Keiichiro Yoshioka, et al. Front Med (Lausanne). 2022;9:822094. PMC8818883, F6

Genes involved in Toll-like receptor signaling pathway in pulmonary sarcoidosis PBMCs by KEGG. A graphical illustration of KEGG pathway analysis of DEGs (log2-fold change with FDR < 0.05) related to the Toll-like receptor signaling pathway in pulmonary sarcoidosis PBMCs.

Automatic matches of the figure's words to Homo sapiens gene names (unchecked): LBP, CPO, TOLLIP, NEB, IRF3, CD40
